Enzyme: phthalate 4,5-dioxygenase
EC 1.14.12.7
Class: Oxidoreductases > Acting on paired donors, with incorporation or reduction of molecular oxygen > With NADH or NADPH as one donor, and incorporation of two atoms of oxygen into the other donor
Systematic name: phthalate,NADH:oxygen oxidoreductase (4,5-hydroxylating)
Also called: PDO; phthalate dioxygenase

[Reaction]
  phthalate + NADH + H+ + O2 = cis-4,5-dihydroxycyclohexa-1(6),2-diene-1,2-dicarboxylate + NAD+

[Reactions in KEGG]
  Phthalate + Oxygen + NADH + H+ <=> cis-4,5-Dihydroxycyclohexa-1(6),2-diene-1,2-dicarboxylate + NAD+ (R03630)

[Substrates]
  phthalate; NADH; H+; O2

[Products]
  cis-4,5-dihydroxycyclohexa-1(6),2-diene-1,2-dicarboxylate; NAD+

[Pathways]
  Polycyclic aromatic hydrocarbon degradation (map00624)
  Metabolic pathways (map01100)
  Microbial metabolism in diverse environments (map01120)

[Comment]
  A system, containing a reductase which is an iron-sulfur flavoprotein (FMN), an iron-sulfur oxygenase, and no independent ferredoxin. Requires Fe2+.

[Orthologs]
  phthalate 4,5-dioxygenase (pht3, K18068)

[History]
  EC 1.14.12.7 created 1990

[References]
  Batie CJ et al. Purification and characterization of phthalate oxygenase and phthalate oxygenase reductase from Pseudomonas cepacia. J Biol Chem 262:1510-8 (1987) PMID:3805038
